Organism: Homo sapiens
Category: Metabolic

## Description
Metabolites of Triazolam are predicted with biotransformer.

## Proteins
Cytochrome P450 3A4 (CYP3A4, P08684)

## Compounds and other labels in the diagram
Liver; Triazolam

## References
PMID 35536252, PMID 11181494, PMID 3460094, PMID 3267210

Pathway: Triazolam Predicted Metabolism Pathway (SMP0174620, PW176295)